HTLV-1 basic zipper factor
KEGG ortholog K23071
Symbol: HBZ

Pathways
Viral genome structure (map03230)
Human T-cell leukemia virus 1 infection (map05166)

Functional classification
KEGG Orthology (KO) > Brite Hierarchies > Viral protein families > Viral proteins
Viral proteins > ssRNA-RT viruses > Human T-cell leukemia virus

References
Gaudray G et al. The complementary strand of the human T-cell leukemia virus type 1 RNA genome encodes a bZIP transcription factor that down-regulates viral transcription. J Virol 76:12813-22 (2002) doi:10.1128/JVI.76.24.12813-12822.2002
